CDKN2D: pathway-derived functional interactions
Reactome functional interaction network. Organism: Homo sapiens.

- CDKN2D acts on [activation, same complex, same reaction, shared input] CDK4.
- CDKN2D inhibits (-) [inhibition] CCND1.
- CDKN2D is acted on by [activation] ATR.
- CDKN2D is acted on by [expression control] SP1, SP3.
- CDKN2D is functionally linked, without direction, to [same complex, same reaction, shared input] CDK6.
- CDKN2D is functionally linked, without direction, to [same complex, shared input] MDM2.
- CDKN2D is functionally linked, without direction, to [same reaction] MAPK3.